hexylglutathione
Homo sapiens, Comparative Toxicogenomics Database, MeSH C033550

Hexylglutathione binds to protein:
- GSTA1 (PMID 12211029)

Hexylglutathione results in decreased activity of protein:
- GSTM2 (PMID 10858281)

Interactions in context:
- hexylglutathione inhibits the reaction [captafol results in decreased activity of GSTP1 protein] (PMID 8678907)
- hexylglutathione inhibits the reaction [Captan results in decreased activity of GSTP1 protein] (PMID 8678907)
